BER of AP sites in S
AP endonuclease independent repair of abasic sites in Schizosaccharomyces pombe. Line Nilsen, et al. Nucleic Acids Res. 2012 Mar;40(5):2000-2009. PMC3300018, F5

BER of AP sites in S. pombe. AP sites in S. pombe are mainly repaired by the short-patch BER pathway (thick arrows), initiated by incision of the AP site by Nth1, leaving 5′-P and 3′-dRP ends. The lethal 3′-block is further processed to a 3′-OH by the 3′-phosphodiester activity of Apn2. A DNA polymerase and a DNA ligase finally complete the repair by filling the gap and sealing the nick. Alternatively, Apn2 initiates repair by incision of the AP site leaving a 5′-dRP end, which can be further processed by long-patch (strand displacement synthesis and subsequent cleavage of the 5′-flap by Rad2) or short-patch BER (gap insertion and 5′-dRP lyase by SpPol4). Apn2 participates in both long-patch and short-patch BER. In this study, we propose an AP endonuclease independent branch of BER in S. pombe with Tdp1 working as a backup of Apn2 in the repair of 3′-dRP termini left after Nth1 cleavage. Pnk1 is suggested to work downstream of Tdp1 by processing the 3′-P generated by Tdp1, leaving a 3′-OH. Finally, repair is completed by a DNA polymerase and a DNA ligase.

Possible Homo sapiens genes, matched automatically to the figure's text: NTHL1, TDP1, ERVW-4, RASA1, RGS6, UBE2K, FEN1
